Glycogen biosynthesis in Picosynechococcus sp. (strain ATCC 27264 / PCC 7002 / PR-6) (Agmenellum quadruplicatum)

Class: Glycan biosynthesis

Member: Glucose-1-phosphate adenylyltransferase, gene glgC (SYNPCC7002_A0095), UniProt B1XLF1, EC 2.7.7.27
  alpha-D-glucose 1-phosphate + ATP + H(+) = ADP-alpha-D-glucose + diphosphate [RHEA:12120]
  Evidence for the pathway: by sequence model
